SKN-1 and the Wnt effector TCF/POP-1 reveals differences in endomesoderm specification
Knockdown of SKN-1 and the Wnt effector TCF/POP-1 reveals differences in endomesoderm specification in C. briggsae as compared with C. elegans. Katy Tan-Hui Lin, et al. Dev Biol. ;325(1):296-306. PMC2648516, Fig. 1

(A) Diagrams of 4-cell and 8-cell embryos and L1 larva, showing blastomere names, Notch and Wnt/MAPK pathway cell-cell interactions, and lineal origin of portions of the digestive tract. Here and in other single embryo images, anterior is shown to the left and dorsal is up. A C. elegans embryo and larva are approximately 50μm and 150μm long, respectively. (B) Abbreviated C. elegans endomesoderm network (; ; ; ). Solid, lined arrows, and the repression of end-1,3 by POP-1, denote direct regulatory interactions. GLP-1-ind., GLP-1 independent.

Candidate Homo sapiens genes, from OCR of the figure and alias matching: POP1, SYS1, MED12, MED1, MSE, HLA-DRB1
